A compound

## Properties
- Sequence: GFGSLFKFLA KKVAKTVAKQ AAKQGAKYIA NKQME
- Type: Peptide

## Classification
- Natural toxins > Venoms > Spider venoms > Cupiennins

This compound is Cupiennin 1b.
KEGG compound C20099

## Cross-references
- PubChem: 135626559
